TRNA modification in Escherichia fergusonii (strain ATCC 35469 / DSM 13698 / CCUG 18766 / IAM 14443 / JCM 21226 / LMG 7866 / NBRC 102419 / NCTC 12128 / CDC 0568-73)

Class: tRNA modification

Member: tRNA-cytidine(32) 2-sulfurtransferase, gene ttcA (EFER_1625), UniProt B7LRU9, EC 2.8.1.-
  cytidine(32) in tRNA + S-sulfanyl-L-cysteinyl-[cysteine desulfurase] + AH2 + ATP => 2-thiocytidine(32) in tRNA + L-cysteinyl-[cysteine desulfurase] + A + AMP + diphosphate + H(+) [RHEA:57048]
  Cofactors: Mg(2+), [4Fe-4S] cluster
  Location: Cytoplasm
  Evidence for the pathway: by sequence model
Member: Sulfur carrier protein TusA, gene tusA (EFER_3444), UniProt B7LST2
  Location: Cytoplasm
  Function: Sulfur carrier protein involved in sulfur trafficking in the cell. Part of a sulfur-relay system required for 2-thiolation during synthesis of 2-thiouridine of the modified wobble base 5-methylaminomethyl-2-thiouridine (mnm(5)s(2)U) in tRNA. Interacts with IscS and stimulates its cysteine desulfurase activity. Accepts an activated sulfur from IscS, which is then transferred to TusD, and thus determines the direction of sulfur flow from IscS to 2-thiouridine formation. Also appears to be involved in sulfur transfer for the biosynthesis of molybdopterin.
  Evidence for the pathway: by sequence model
